Complex: Anthranilate synthase complex
Organism: Escherichia coli K-12
Complex Portal accession: CPX-4783
Assembly: Heterotetramer

Catalyzes the two-step formation of anthranilate, an intermediate in the biosynthesis of L-tryptophan, from chorismate and glutamine. The glutamine-binding beta subunit (trpGD) provides the glutamine amidotransferase activity which generates ammonia as a substrate and then delivers this to the active site of the large alpha subunit (trpE) to produce anthranilate from ammonia and chorismate. Cooperatively binds and is inhibited by tryptophan, binding is competitive with chorismate binding but not at the same site.

Gene Ontology: tryptophan biosynthetic process (GO:0000162); anthranilate synthase complex (GO:0005950); anthranilate synthase activity (GO:0004049)

Components:
1. magnesium(2+) (CHEBI:18420), 2 copies
2. trpE (Anthranilate synthase component 1, UniProt P00895), 2 copies
3. trpGD (Bifunctional protein TrpGD, UniProt P00904), 2 copies

EC: 4.1.3.27
Evidence: biological system reconstruction evidence based on inference from background scientific knowledge used in manual assertion (ECO:0005547)
References: PMID 4567790, PMID 18374625